# aldehyde ferredoxin oxidoreductase
EC 1.2.7.5
Class: Oxidoreductases > Acting on the aldehyde or oxo group of donors > With an iron-sulfur protein as acceptor
Systematic name: aldehyde:ferredoxin oxidoreductase
Also called: AOR

[Reaction]
an aldehyde + H2O + 2 oxidized ferredoxin = a carboxylate + 2 H+ + 2 reduced ferredoxin

[Reactions in KEGG]
Aldehyde + H2O + 2 Oxidized ferredoxin <=> Carboxylate + 2 Reduced ferredoxin + 2 H+ (R07158)
D-Glyceraldehyde + H2O + Oxidized ferredoxin <=> D-Glycerate + H+ + Reduced ferredoxin (R08571)

[Substrates]
aldehyde; H2O; oxidized ferredoxin

[Products]
carboxylate; H+; reduced ferredoxin

[Pathways]
Pentose phosphate pathway (map00030)
Metabolic pathways (map01100)
Microbial metabolism in diverse environments (map01120)

[Comment]
This is an oxygen-sensitive enzyme that contains tungsten-molybdopterin and iron-sulfur clusters. Catalyses the oxidation of aldehydes (including crotonaldehyde, acetaldehyde, formaldehyde and glyceraldehyde) to their corresponding acids. However, it does not oxidize glyceraldehyde 3-phosphate [see EC 1.2.7.6, glyceraldehyde-3-phosphate dehydrogenase (ferredoxin)]. Can use ferredoxin or methyl viologen but not NAD(P)+ as electron acceptor.

[Orthologs]
aldehyde:ferredoxin oxidoreductase (aor, K03738)

[History]
EC 1.2.7.5 created 2003

[References]
Mukund S and Adams MW. The novel tungsten-iron-sulfur protein of the hyperthermophilic archaebacterium, Pyrococcus furiosus, is an aldehyde ferredoxin oxidoreductase. Evidence for its participation in a unique glycolytic pathway. J Biol Chem 266:14208-16 (1991) PMID:1907273
Johnson JL et al. Identification of molybdopterin as the organic component of the tungsten cofactor in four enzymes from hyperthermophilic Archaea. J Biol Chem 268:4848-52 (1993) PMID:8444863
Chan MK et al. Structure of a hyperthermophilic tungstopterin enzyme, aldehyde ferredoxin oxidoreductase. Science 267:1463-9 (1995) PMID:7878465
Roy R et al. Aldehyde oxidoreductases from Pyrococcus furiosus. Methods Enzymol 331:132-44 (2001) PMID:11265456
